Reactions recorded in HMDB (Homo sapiens)

5-(2-hydroxy-1-methoxypropyl)-2-(4-hydroxy-3-methoxyphenyl)-7-methoxy-3-methyl-2,3-dihydro-1-benzofuran-6-ol = {4-[6-hydroxy-5-(2-hydroxy-1-methoxypropyl)-7-methoxy-3-methyl-2,3-dihydro-1-benzofuran-2-yl]-2-methoxyphenyl}oxidanesulfonic acid
5-(2-hydroxy-1-methoxypropyl)-2-(4-hydroxy-3-methoxyphenyl)-7-methoxy-3-methyl-2,3-dihydro-1-benzofuran-6-ol = ({1-[6-hydroxy-2-(4-hydroxy-3-methoxyphenyl)-7-methoxy-3-methyl-2,3-dihydro-1-benzofuran-5-yl]-1-methoxypropan-2-yl}oxy)sulfonic acid
3-[2-(4-hydroxy-3-methoxyphenyl)-7-methoxy-3-methyl-2,3-dihydro-1-benzofuran-5-yl]-3-methoxypropane-1,2-diol = 6-{4-[5-(2,3-dihydroxy-1-methoxypropyl)-7-methoxy-3-methyl-2,3-dihydro-1-benzofuran-2-yl]-2-methoxyphenoxy}-3,4,5-trihydroxyoxane-2-carboxylic acid
3-[2-(4-hydroxy-3-methoxyphenyl)-7-methoxy-3-methyl-2,3-dihydro-1-benzofuran-5-yl]-3-methoxypropane-1,2-diol = {4-[5-(2,3-dihydroxy-1-methoxypropyl)-7-methoxy-3-methyl-2,3-dihydro-1-benzofuran-2-yl]-2-methoxyphenyl}oxidanesulfonic acid
3-[2-(4-hydroxy-3-methoxyphenyl)-7-methoxy-3-methyl-2,3-dihydro-1-benzofuran-5-yl]-3-methoxypropane-1,2-diol = {2-hydroxy-3-[2-(4-hydroxy-3-methoxyphenyl)-7-methoxy-3-methyl-2,3-dihydro-1-benzofuran-5-yl]-3-methoxypropoxy}sulfonic acid
3-[2-(4-hydroxy-3-methoxyphenyl)-7-methoxy-3-methyl-2,3-dihydro-1-benzofuran-5-yl]-3-methoxypropane-1,2-diol = ({3-hydroxy-1-[2-(4-hydroxy-3-methoxyphenyl)-7-methoxy-3-methyl-2,3-dihydro-1-benzofuran-5-yl]-1-methoxypropan-2-yl}oxy)sulfonic acid
4-[5-(2-hydroxy-1-methoxypropyl)-7-methoxy-3-methyl-2,3-dihydro-1-benzofuran-2-yl]benzene-1,2-diol = 3,4,5-trihydroxy-6-{2-hydroxy-4-[5-(2-hydroxy-1-methoxypropyl)-7-methoxy-3-methyl-2,3-dihydro-1-benzofuran-2-yl]phenoxy}oxane-2-carboxylic acid
4-[5-(2-hydroxy-1-methoxypropyl)-7-methoxy-3-methyl-2,3-dihydro-1-benzofuran-2-yl]benzene-1,2-diol = 3,4,5-trihydroxy-6-{2-hydroxy-5-[5-(2-hydroxy-1-methoxypropyl)-7-methoxy-3-methyl-2,3-dihydro-1-benzofuran-2-yl]phenoxy}oxane-2-carboxylic acid
5-[5-(2-hydroxy-1-methoxypropyl)-7-methoxy-3-methyl-2,3-dihydro-1-benzofuran-2-yl]-3-methoxybenzene-1,2-diol = 3,4,5-trihydroxy-6-{2-hydroxy-5-[5-(2-hydroxy-1-methoxypropyl)-7-methoxy-3-methyl-2,3-dihydro-1-benzofuran-2-yl]-3-methoxyphenoxy}oxane-2-carboxylic acid
5-[5-(2-hydroxy-1-methoxypropyl)-7-methoxy-3-methyl-2,3-dihydro-1-benzofuran-2-yl]-3-methoxybenzene-1,2-diol = 3,4,5-trihydroxy-6-{2-hydroxy-4-[5-(2-hydroxy-1-methoxypropyl)-7-methoxy-3-methyl-2,3-dihydro-1-benzofuran-2-yl]-6-methoxyphenoxy}oxane-2-carboxylic acid
5-[5-(2-hydroxy-1-methoxypropyl)-7-methoxy-3-methyl-2,3-dihydro-1-benzofuran-2-yl]-3-methoxybenzene-1,2-diol = {2-hydroxy-4-[5-(2-hydroxy-1-methoxypropyl)-7-methoxy-3-methyl-2,3-dihydro-1-benzofuran-2-yl]-6-methoxyphenyl}oxidanesulfonic acid
5-[5-(2-hydroxy-1-methoxypropyl)-7-methoxy-3-methyl-2,3-dihydro-1-benzofuran-2-yl]-3-methoxybenzene-1,2-diol = ({1-[2-(3,4-dihydroxy-5-methoxyphenyl)-7-methoxy-3-methyl-2,3-dihydro-1-benzofuran-5-yl]-1-methoxypropan-2-yl}oxy)sulfonic acid
5-(2-hydroxy-1-methoxypropyl)-2-(4-hydroxy-3-methoxyphenyl)-3-methyl-2,3-dihydro-1-benzofuran-7-ol = 3,4,5-trihydroxy-6-{[5-(2-hydroxy-1-methoxypropyl)-2-(4-hydroxy-3-methoxyphenyl)-3-methyl-2,3-dihydro-1-benzofuran-7-yl]oxy}oxane-2-carboxylic acid
5-(2-hydroxy-1-methoxypropyl)-2-(4-hydroxy-3-methoxyphenyl)-3-methyl-2,3-dihydro-1-benzofuran-7-ol = 3,4,5-trihydroxy-6-{4-[7-hydroxy-5-(2-hydroxy-1-methoxypropyl)-3-methyl-2,3-dihydro-1-benzofuran-2-yl]-2-methoxyphenoxy}oxane-2-carboxylic acid
5-(2-hydroxy-1-methoxypropyl)-7-methoxy-2-(3-methoxyphenyl)-3-methyl-2,3-dihydro-1-benzofuran-6-ol = 3,4,5-trihydroxy-6-{[5-(2-hydroxy-1-methoxypropyl)-7-methoxy-2-(3-methoxyphenyl)-3-methyl-2,3-dihydro-1-benzofuran-6-yl]oxy}oxane-2-carboxylic acid
4-[5-(2-hydroxyethyl)-3-(hydroxymethyl)-7-methoxy-2,3-dihydro-1-benzofuran-2-yl]-2-methoxyphenol = 3,4,5-trihydroxy-6-{4-[5-(2-hydroxyethyl)-3-(hydroxymethyl)-7-methoxy-2,3-dihydro-1-benzofuran-2-yl]-2-methoxyphenoxy}oxane-2-carboxylic acid
2-(4-hydroxy-3-methoxyphenyl)-5-(2-hydroxyethyl)-7-methoxy-3-methyl-2,3-dihydro-1-benzofuran-3-ol = 3,4,5-trihydroxy-6-{4-[3-hydroxy-5-(2-hydroxyethyl)-7-methoxy-3-methyl-2,3-dihydro-1-benzofuran-2-yl]-2-methoxyphenoxy}oxane-2-carboxylic acid
2-(4-hydroxy-3-methoxyphenyl)-5-(2-hydroxyethyl)-7-methoxy-3-methyl-2,3-dihydro-1-benzofuran-6-ol = 3,4,5-trihydroxy-6-{[2-(4-hydroxy-3-methoxyphenyl)-5-(2-hydroxyethyl)-7-methoxy-3-methyl-2,3-dihydro-1-benzofuran-6-yl]oxy}oxane-2-carboxylic acid
2-(4-hydroxy-3-methoxyphenyl)-5-(2-hydroxyethyl)-7-methoxy-3-methyl-2,3-dihydro-1-benzofuran-6-ol = 3,4,5-trihydroxy-6-{4-[6-hydroxy-5-(2-hydroxyethyl)-7-methoxy-3-methyl-2,3-dihydro-1-benzofuran-2-yl]-2-methoxyphenoxy}oxane-2-carboxylic acid
5-[5-(2-hydroxyethyl)-7-methoxy-3-methyl-2,3-dihydro-1-benzofuran-2-yl]-3-methoxybenzene-1,2-diol = 3,4,5-trihydroxy-6-{2-hydroxy-5-[5-(2-hydroxyethyl)-7-methoxy-3-methyl-2,3-dihydro-1-benzofuran-2-yl]-3-methoxyphenoxy}oxane-2-carboxylic acid
5-[5-(2-hydroxyethyl)-7-methoxy-3-methyl-2,3-dihydro-1-benzofuran-2-yl]-3-methoxybenzene-1,2-diol = 3,4,5-trihydroxy-6-{2-hydroxy-4-[5-(2-hydroxyethyl)-7-methoxy-3-methyl-2,3-dihydro-1-benzofuran-2-yl]-6-methoxyphenoxy}oxane-2-carboxylic acid
1-[2-(4-hydroxy-3-methoxyphenyl)-7-methoxy-3-methyl-2,3-dihydro-1-benzofuran-5-yl]ethane-1,2-diol = 6-{4-[5-(1,2-dihydroxyethyl)-7-methoxy-3-methyl-2,3-dihydro-1-benzofuran-2-yl]-2-methoxyphenoxy}-3,4,5-trihydroxyoxane-2-carboxylic acid
6-beta-D-Glucopyranosyl-8-beta-D-ribopyranosylapigenin = 3,4,5-trihydroxy-6-{[5-hydroxy-2-(4-hydroxyphenyl)-4-oxo-6-[3,4,5-trihydroxy-6-(hydroxymethyl)oxan-2-yl]-8-(3,4,5-trihydroxyoxan-2-yl)-4H-chromen-7-yl]oxy}oxane-2-carboxylic acid
5,7-dihydroxy-2-phenyl-6-[3,4,5-trihydroxy-6-(hydroxymethyl)oxan-2-yl]-8-(3,4,5-trihydroxyoxan-2-yl)-4H-chromen-4-one = 3,4,5-trihydroxy-6-({7-hydroxy-4-oxo-2-phenyl-6-[3,4,5-trihydroxy-6-(hydroxymethyl)oxan-2-yl]-8-(3,4,5-trihydroxyoxan-2-yl)-4H-chromen-5-yl}oxy)oxane-2-carboxylic acid
5,7-dihydroxy-2-phenyl-6-[3,4,5-trihydroxy-6-(hydroxymethyl)oxan-2-yl]-8-(3,4,5-trihydroxyoxan-2-yl)-4H-chromen-4-one = 3,4,5-trihydroxy-6-({5-hydroxy-4-oxo-2-phenyl-6-[3,4,5-trihydroxy-6-(hydroxymethyl)oxan-2-yl]-8-(3,4,5-trihydroxyoxan-2-yl)-4H-chromen-7-yl}oxy)oxane-2-carboxylic acid
5,7-dihydroxy-2-phenyl-6-[3,4,5-trihydroxy-6-(hydroxymethyl)oxan-2-yl]-8-(3,4,5-trihydroxyoxan-2-yl)-4H-chromen-4-one = ({6-[5,7-dihydroxy-4-oxo-2-phenyl-8-(3,4,5-trihydroxyoxan-2-yl)-4H-chromen-6-yl]-3,4,5-trihydroxyoxan-2-yl}methoxy)sulfonic acid
5,7-dihydroxy-2-phenyl-6-[3,4,5-trihydroxy-6-(hydroxymethyl)oxan-2-yl]-8-(3,4,5-trihydroxyoxan-2-yl)-4H-chromen-4-one = (2-{5,7-dihydroxy-4-oxo-2-phenyl-6-[3,4,5-trihydroxy-6-(hydroxymethyl)oxan-2-yl]-4H-chromen-8-yl}-4,5-dihydroxyoxan-3-yl)oxidanesulfonic acid
5,7-dihydroxy-2-phenyl-6-[3,4,5-trihydroxy-6-(hydroxymethyl)oxan-2-yl]-8-(3,4,5-trihydroxyoxan-2-yl)-4H-chromen-4-one = (2-{5,7-dihydroxy-4-oxo-2-phenyl-6-[3,4,5-trihydroxy-6-(hydroxymethyl)oxan-2-yl]-4H-chromen-8-yl}-3,5-dihydroxyoxan-4-yl)oxidanesulfonic acid
5,7-dihydroxy-2-phenyl-6-[3,4,5-trihydroxy-6-(hydroxymethyl)oxan-2-yl]-8-(3,4,5-trihydroxyoxan-2-yl)-4H-chromen-4-one = (6-{5,7-dihydroxy-4-oxo-2-phenyl-6-[3,4,5-trihydroxy-6-(hydroxymethyl)oxan-2-yl]-4H-chromen-8-yl}-4,5-dihydroxyoxan-3-yl)oxidanesulfonic acid
5,7-dihydroxy-2-phenyl-6-[3,4,5-trihydroxy-6-(hydroxymethyl)oxan-2-yl]-8-(3,4,5-trihydroxyoxan-2-yl)-4H-chromen-4-one = {6-[5,7-dihydroxy-4-oxo-2-phenyl-8-(3,4,5-trihydroxyoxan-2-yl)-4H-chromen-6-yl]-4,5-dihydroxy-2-(hydroxymethyl)oxan-3-yl}oxidanesulfonic acid
5,7-dihydroxy-2-phenyl-6-[3,4,5-trihydroxy-6-(hydroxymethyl)oxan-2-yl]-8-(3,4,5-trihydroxyoxan-2-yl)-4H-chromen-4-one = {2-[5,7-dihydroxy-4-oxo-2-phenyl-8-(3,4,5-trihydroxyoxan-2-yl)-4H-chromen-6-yl]-3,5-dihydroxy-6-(hydroxymethyl)oxan-4-yl}oxidanesulfonic acid
5,7-dihydroxy-2-phenyl-6-[3,4,5-trihydroxy-6-(hydroxymethyl)oxan-2-yl]-8-(3,4,5-trihydroxyoxan-2-yl)-4H-chromen-4-one = {2-[5,7-dihydroxy-4-oxo-2-phenyl-8-(3,4,5-trihydroxyoxan-2-yl)-4H-chromen-6-yl]-4,5-dihydroxy-6-(hydroxymethyl)oxan-3-yl}oxidanesulfonic acid
5,7-dihydroxy-2-(3-hydroxyphenyl)-6-[3,4,5-trihydroxy-6-(hydroxymethyl)oxan-2-yl]-8-(3,4,5-trihydroxyoxan-2-yl)-4H-chromen-4-one = 6-(3-{5,7-dihydroxy-4-oxo-6-[3,4,5-trihydroxy-6-(hydroxymethyl)oxan-2-yl]-8-(3,4,5-trihydroxyoxan-2-yl)-4H-chromen-2-yl}phenoxy)-3,4,5-trihydroxyoxane-2-carboxylic acid
5,7-dihydroxy-2-(3-hydroxyphenyl)-6-[3,4,5-trihydroxy-6-(hydroxymethyl)oxan-2-yl]-8-(3,4,5-trihydroxyoxan-2-yl)-4H-chromen-4-one = 3,4,5-trihydroxy-6-{[7-hydroxy-2-(3-hydroxyphenyl)-4-oxo-6-[3,4,5-trihydroxy-6-(hydroxymethyl)oxan-2-yl]-8-(3,4,5-trihydroxyoxan-2-yl)-4H-chromen-5-yl]oxy}oxane-2-carboxylic acid
5,7-dihydroxy-2-(3-hydroxyphenyl)-6-[3,4,5-trihydroxy-6-(hydroxymethyl)oxan-2-yl]-8-(3,4,5-trihydroxyoxan-2-yl)-4H-chromen-4-one = 3,4,5-trihydroxy-6-{[5-hydroxy-2-(3-hydroxyphenyl)-4-oxo-6-[3,4,5-trihydroxy-6-(hydroxymethyl)oxan-2-yl]-8-(3,4,5-trihydroxyoxan-2-yl)-4H-chromen-7-yl]oxy}oxane-2-carboxylic acid
5,7-dihydroxy-2-(3-hydroxyphenyl)-6-[3,4,5-trihydroxy-6-(hydroxymethyl)oxan-2-yl]-8-(3,4,5-trihydroxyoxan-2-yl)-4H-chromen-4-one = (3-{5,7-dihydroxy-4-oxo-6-[3,4,5-trihydroxy-6-(hydroxymethyl)oxan-2-yl]-8-(3,4,5-trihydroxyoxan-2-yl)-4H-chromen-2-yl}phenyl)oxidanesulfonic acid
5,7-dihydroxy-2-(3-hydroxyphenyl)-6-[3,4,5-trihydroxy-6-(hydroxymethyl)oxan-2-yl]-8-(3,4,5-trihydroxyoxan-2-yl)-4H-chromen-4-one = ({6-[5,7-dihydroxy-2-(3-hydroxyphenyl)-4-oxo-8-(3,4,5-trihydroxyoxan-2-yl)-4H-chromen-6-yl]-3,4,5-trihydroxyoxan-2-yl}methoxy)sulfonic acid
5,7-dihydroxy-2-(3-hydroxyphenyl)-6-[3,4,5-trihydroxy-6-(hydroxymethyl)oxan-2-yl]-8-(3,4,5-trihydroxyoxan-2-yl)-4H-chromen-4-one = {2-[5,7-dihydroxy-2-(3-hydroxyphenyl)-4-oxo-6-[3,4,5-trihydroxy-6-(hydroxymethyl)oxan-2-yl]-4H-chromen-8-yl]-4,5-dihydroxyoxan-3-yl}oxidanesulfonic acid
5,7-dihydroxy-2-(3-hydroxyphenyl)-6-[3,4,5-trihydroxy-6-(hydroxymethyl)oxan-2-yl]-8-(3,4,5-trihydroxyoxan-2-yl)-4H-chromen-4-one = {2-[5,7-dihydroxy-2-(3-hydroxyphenyl)-4-oxo-6-[3,4,5-trihydroxy-6-(hydroxymethyl)oxan-2-yl]-4H-chromen-8-yl]-3,5-dihydroxyoxan-4-yl}oxidanesulfonic acid
5,7-dihydroxy-2-(3-hydroxyphenyl)-6-[3,4,5-trihydroxy-6-(hydroxymethyl)oxan-2-yl]-8-(3,4,5-trihydroxyoxan-2-yl)-4H-chromen-4-one = {6-[5,7-dihydroxy-2-(3-hydroxyphenyl)-4-oxo-6-[3,4,5-trihydroxy-6-(hydroxymethyl)oxan-2-yl]-4H-chromen-8-yl]-4,5-dihydroxyoxan-3-yl}oxidanesulfonic acid
5,7-dihydroxy-2-(3-hydroxyphenyl)-6-[3,4,5-trihydroxy-6-(hydroxymethyl)oxan-2-yl]-8-(3,4,5-trihydroxyoxan-2-yl)-4H-chromen-4-one = {6-[5,7-dihydroxy-2-(3-hydroxyphenyl)-4-oxo-8-(3,4,5-trihydroxyoxan-2-yl)-4H-chromen-6-yl]-4,5-dihydroxy-2-(hydroxymethyl)oxan-3-yl}oxidanesulfonic acid
5,7-dihydroxy-2-(3-hydroxyphenyl)-6-[3,4,5-trihydroxy-6-(hydroxymethyl)oxan-2-yl]-8-(3,4,5-trihydroxyoxan-2-yl)-4H-chromen-4-one = {2-[5,7-dihydroxy-2-(3-hydroxyphenyl)-4-oxo-8-(3,4,5-trihydroxyoxan-2-yl)-4H-chromen-6-yl]-3,5-dihydroxy-6-(hydroxymethyl)oxan-4-yl}oxidanesulfonic acid
5,7-dihydroxy-2-(3-hydroxyphenyl)-6-[3,4,5-trihydroxy-6-(hydroxymethyl)oxan-2-yl]-8-(3,4,5-trihydroxyoxan-2-yl)-4H-chromen-4-one = {2-[5,7-dihydroxy-2-(3-hydroxyphenyl)-4-oxo-8-(3,4,5-trihydroxyoxan-2-yl)-4H-chromen-6-yl]-4,5-dihydroxy-6-(hydroxymethyl)oxan-3-yl}oxidanesulfonic acid
5,14,15-trihydroxy-8,17-dioxatetracyclo[8.7.0.0²,⁷.0¹¹,¹⁶]heptadeca-1(10),2(7),3,5,11(16),12,14-heptaen-9-one = 6-({5,14-dihydroxy-9-oxo-8,17-dioxatetracyclo[8.7.0.0²,⁷.0¹¹,¹⁶]heptadeca-1(10),2(7),3,5,11(16),12,14-heptaen-15-yl}oxy)-3,4,5-trihydroxyoxane-2-carboxylic acid
5,14,15-trihydroxy-8,17-dioxatetracyclo[8.7.0.0²,⁷.0¹¹,¹⁶]heptadeca-1(10),2(7),3,5,11(16),12,14-heptaen-9-one = 6-({5,15-dihydroxy-9-oxo-8,17-dioxatetracyclo[8.7.0.0²,⁷.0¹¹,¹⁶]heptadeca-1(10),2(7),3,5,11(16),12,14-heptaen-14-yl}oxy)-3,4,5-trihydroxyoxane-2-carboxylic acid
5,14,15-trihydroxy-8,17-dioxatetracyclo[8.7.0.0²,⁷.0¹¹,¹⁶]heptadeca-1(10),2(7),3,5,11(16),12,14-heptaen-9-one = 6-({14,15-dihydroxy-9-oxo-8,17-dioxatetracyclo[8.7.0.0²,⁷.0¹¹,¹⁶]heptadeca-1(10),2(7),3,5,11(16),12,14-heptaen-5-yl}oxy)-3,4,5-trihydroxyoxane-2-carboxylic acid
5,6,14-trihydroxy-8,17-dioxatetracyclo[8.7.0.0²,⁷.0¹¹,¹⁶]heptadeca-1(10),2(7),3,5,11(16),12,14-heptaen-9-one = 6-({5,14-dihydroxy-9-oxo-8,17-dioxatetracyclo[8.7.0.0²,⁷.0¹¹,¹⁶]heptadeca-1(10),2(7),3,5,11(16),12,14-heptaen-6-yl}oxy)-3,4,5-trihydroxyoxane-2-carboxylic acid
5,6,14-trihydroxy-8,17-dioxatetracyclo[8.7.0.0²,⁷.0¹¹,¹⁶]heptadeca-1(10),2(7),3,5,11(16),12,14-heptaen-9-one = 6-({5,6-dihydroxy-9-oxo-8,17-dioxatetracyclo[8.7.0.0²,⁷.0¹¹,¹⁶]heptadeca-1(10),2(7),3,5,11(16),12,14-heptaen-14-yl}oxy)-3,4,5-trihydroxyoxane-2-carboxylic acid
5,6,14-trihydroxy-8,17-dioxatetracyclo[8.7.0.0²,⁷.0¹¹,¹⁶]heptadeca-1(10),2(7),3,5,11(16),12,14-heptaen-9-one = 6-({6,14-dihydroxy-9-oxo-8,17-dioxatetracyclo[8.7.0.0²,⁷.0¹¹,¹⁶]heptadeca-1(10),2(7),3,5,11(16),12,14-heptaen-5-yl}oxy)-3,4,5-trihydroxyoxane-2-carboxylic acid
4,5-dihydroxy-14-methoxy-8,17-dioxatetracyclo[8.7.0.0²,⁷.0¹¹,¹⁶]heptadeca-1(10),2(7),3,5,11(16),12,14-heptaen-9-one = 3,4,5-trihydroxy-6-({5-hydroxy-14-methoxy-9-oxo-8,17-dioxatetracyclo[8.7.0.0²,⁷.0¹¹,¹⁶]heptadeca-1(10),2,4,6,11(16),12,14-heptaen-4-yl}oxy)oxane-2-carboxylic acid
4,5-dihydroxy-14-methoxy-8,17-dioxatetracyclo[8.7.0.0²,⁷.0¹¹,¹⁶]heptadeca-1(10),2(7),3,5,11(16),12,14-heptaen-9-one = 3,4,5-trihydroxy-6-({4-hydroxy-14-methoxy-9-oxo-8,17-dioxatetracyclo[8.7.0.0²,⁷.0¹¹,¹⁶]heptadeca-1(10),2,4,6,11(16),12,14-heptaen-5-yl}oxy)oxane-2-carboxylic acid
5,6-dihydroxy-14-methoxy-8,17-dioxatetracyclo[8.7.0.0²,⁷.0¹¹,¹⁶]heptadeca-1(10),2(7),3,5,11(16),12,14-heptaen-9-one = 3,4,5-trihydroxy-6-({5-hydroxy-14-methoxy-9-oxo-8,17-dioxatetracyclo[8.7.0.0²,⁷.0¹¹,¹⁶]heptadeca-1(10),2(7),3,5,11(16),12,14-heptaen-6-yl}oxy)oxane-2-carboxylic acid
5,6-dihydroxy-14-methoxy-8,17-dioxatetracyclo[8.7.0.0²,⁷.0¹¹,¹⁶]heptadeca-1(10),2(7),3,5,11(16),12,14-heptaen-9-one = 3,4,5-trihydroxy-6-({6-hydroxy-14-methoxy-9-oxo-8,17-dioxatetracyclo[8.7.0.0²,⁷.0¹¹,¹⁶]heptadeca-1(10),2(7),3,5,11(16),12,14-heptaen-5-yl}oxy)oxane-2-carboxylic acid
5,15-dihydroxy-14-methoxy-8,17-dioxatetracyclo[8.7.0.0²,⁷.0¹¹,¹⁶]heptadeca-1(10),2(7),3,5,11(16),12,14-heptaen-9-one = 3,4,5-trihydroxy-6-({5-hydroxy-14-methoxy-9-oxo-8,17-dioxatetracyclo[8.7.0.0²,⁷.0¹¹,¹⁶]heptadeca-1(10),2(7),3,5,11(16),12,14-heptaen-15-yl}oxy)oxane-2-carboxylic acid
5,15-dihydroxy-14-methoxy-8,17-dioxatetracyclo[8.7.0.0²,⁷.0¹¹,¹⁶]heptadeca-1(10),2(7),3,5,11(16),12,14-heptaen-9-one = 3,4,5-trihydroxy-6-({15-hydroxy-14-methoxy-9-oxo-8,17-dioxatetracyclo[8.7.0.0²,⁷.0¹¹,¹⁶]heptadeca-1(10),2(7),3,5,11(16),12,14-heptaen-5-yl}oxy)oxane-2-carboxylic acid
3,5-dihydroxy-14-methoxy-8,17-dioxatetracyclo[8.7.0.0²,⁷.0¹¹,¹⁶]heptadeca-1(10),2,4,6,11(16),12,14-heptaen-9-one = 3,4,5-trihydroxy-6-({5-hydroxy-14-methoxy-9-oxo-8,17-dioxatetracyclo[8.7.0.0²,⁷.0¹¹,¹⁶]heptadeca-1(10),2(7),3,5,11(16),12,14-heptaen-3-yl}oxy)oxane-2-carboxylic acid
3,5-dihydroxy-14-methoxy-8,17-dioxatetracyclo[8.7.0.0²,⁷.0¹¹,¹⁶]heptadeca-1(10),2,4,6,11(16),12,14-heptaen-9-one = 3,4,5-trihydroxy-6-({3-hydroxy-14-methoxy-9-oxo-8,17-dioxatetracyclo[8.7.0.0²,⁷.0¹¹,¹⁶]heptadeca-1(10),2,4,6,11(16),12,14-heptaen-5-yl}oxy)oxane-2-carboxylic acid
4-[(E)-2-(2H-1,3-benzodioxol-5-yl)ethenyl]-6-methoxy-3,7-dioxabicyclo[4.1.0]heptan-2-one = 2-amino-4-{[2-({6-[(E)-2-(2H-1,3-benzodioxol-5-yl)ethenyl]-3-hydroxy-4-methoxy-2-oxooxan-4-yl}sulfanyl)-1-[(carboxymethyl)-C-hydroxycarbonimidoyl]ethyl]-C-hydroxycarbonimidoyl}butanoic acid
4-[(E)-2-(2H-1,3-benzodioxol-5-yl)ethenyl]-6-methoxy-3,7-dioxabicyclo[4.1.0]heptan-2-one = 2-amino-4-{[2-({6-[(E)-2-(2H-1,3-benzodioxol-5-yl)ethenyl]-4-hydroxy-4-methoxy-2-oxooxan-3-yl}sulfanyl)-1-[(carboxymethyl)-C-hydroxycarbonimidoyl]ethyl]-C-hydroxycarbonimidoyl}butanoic acid
6-[3-(2H-1,3-benzodioxol-5-yl)oxiran-2-yl]-4-methoxy-5,6-dihydro-2H-pyran-2-one = 2-amino-4-[(2-{[1-(2H-1,3-benzodioxol-5-yl)-2-hydroxy-2-(4-methoxy-6-oxo-3,6-dihydro-2H-pyran-2-yl)ethyl]sulfanyl}-1-[(carboxymethyl)-C-hydroxycarbonimidoyl]ethyl)-C-hydroxycarbonimidoyl]butanoic acid